Pathway figure: The Leloir pathway of galactose metabolism
Paper: A Drosophila melanogaster model of classic galactosemia. Rebekah F. Kushner, et al. Dis Model Mech. 2010 Sep-Oct;3(9-10):618-627. PMC2931538, F1

Caption: The Leloir pathway of galactose metabolism. Classic galactosemia results from profound impairment of the second enzyme in the Leloir pathway, galactose-1P uridylyltransferase (GALT). GALT catalyzes the synthesis of glucose-1P (glc-1P) and UDP-galactose (UDP-gal) from UDP-glucose (UDP-glc) and galactose-1P (gal-1P).
